# GntR regulon

Organism: Erwinia amylovora ATCC 49946
Source: RegPrecise 3
Regulator type: Transcription factor
Regulation mode: repressor
Size: 5 genes in 2 operons
Method: comparative genomics reconstruction; positions are relative to the first gene's start codon

Regulated operons:
Operon gntK-gntU
  Site: CAATGTTACCGATAACAACG at -59 (score 5.9)
  gntK (EAM_3275): Thermoresistant gluconokinase (EC 2.7.1.12)
  gntU (EAM_3274): Low-affinity gluconate transporter
Operon gadA-gadB-gadC
  Site: TATTGTTACCGGTAACAGTC at -133 (score 5.8)
  gadA (EAM_0336): Gluconate 2-dehydrogenase subunit (EC 1.1.99.3)
  gadB (EAM_0337): Gluconate 2-dehydrogenase, flavoprotein subunit (EC 1.1.99.3)
  gadC (EAM_0338): Gluconate 2-dehydrogenase, cytochrome C subunit (EC 1.1.99.3)

Biological process: Gluconate utilization
Effector: Gluconate
Regulator family: LacI
Regulator locus tag: EAM_3276
Regulog: GntR - Enterobacteriales
